Organism: Salmonella typhi

Member: Cysteine desulfurase IscS, gene iscS (STY2789), UniProt Q8Z4N0, EC 2.8.1.7
  (sulfur carrier)-H + L-cysteine = (sulfur carrier)-SH + L-alanine [RHEA:43892]
  Cofactors: pyridoxal 5'-phosphate
  Location: Cytoplasm
  Evidence for the pathway: by sequence model
Member: Cysteine desulfuration protein SufE, gene sufE (STY1749), UniProt Q8Z6K0
  Location: Cytoplasm
  Function: Participates in cysteine desulfuration mediated by SufS. Cysteine desulfuration mobilizes sulfur from L-cysteine to yield L-alanine and constitutes an essential step in sulfur metabolism for biosynthesis of a variety of sulfur-containing biomolecules. Functions as a sulfur acceptor for SufS, by mediating the direct transfer of the sulfur atom from the S-sulfanylcysteine of SufS, an intermediate product of cysteine desulfuration process.
  Evidence for the pathway: by sequence model
Member: Cysteine desulfurase, gene sufS (STY1750), UniProt Q8XF77, EC 2.8.1.7, 4.4.1.16
  (sulfur carrier)-H + L-cysteine = (sulfur carrier)-SH + L-alanine [RHEA:43892]
  L-selenocysteine + AH2 = hydrogenselenide + L-alanine + A + H(+) [RHEA:11632]
  Cofactors: pyridoxal 5'-phosphate
  Location: Cytoplasm
  Function: Cysteine desulfurases mobilize the sulfur from L-cysteine to yield L-alanine, an essential step in sulfur metabolism for biosynthesis of a variety of sulfur-containing biomolecules. Component of the suf operon, which is activated and required under specific conditions such as oxidative stress and iron limitation. Acts as a potent selenocysteine lyase in vitro, that mobilizes selenium from L-selenocysteine. Selenocysteine lyase activity is however unsure in vivo.
  Evidence for the pathway: by sequence model

Pathway: iron-sulfur cluster biosynthesis (cofactor biosynthesis) in Salmonella typhi.
